CD79A (CD79a molecule, immunoglobulin-associated alpha)
Signalling relations curated in SPIKE. Organism: Homo sapiens.

- Member of: B-AgR (complex)
- Upstream: LYN activates (+) CD79A by phosphorylation [Gaul 2000, PMID 10748115]
- Upstream: LCK activates (+) CD79A by phosphorylation [Gold 1994, PMID 8077654]
- Upstream: SYK activates (+) CD79A by phosphorylation [Rolli 2002, PMID 12453414]
- Upstream: PAX5 activates (+) CD79A by transcription regulation [Rosmarin 2005, PMID 15676205]
- Interacts with: CD79B [PMID 10933390]; BLNK [PMID 11449366]; FN1 [PMID 18243143]; FYN [PMID 1506682]; HCLS1 (IP) [PMID 16713569]; SYK [PMID 7538118]; IGHM (IP) [PMID 16713569]; LCK [PMID 10748115]; LYN [PMID 1506682]; PTPN6 [PMID 7539038]